CA3 (Homo sapiens): relations recorded in HumanCyc
These relations were computed from reaction records, so a cited paper may support only one of the underlying steps.

CA3 catalyses a step that follows the step catalysed by ALDH6A1 [PMID 10947204]; SLC4A10 [PMID 120192, 234739, 1554744, 2169869, 3080418, 4994926 and 21 more]; SLC4A5 [PMID 11788353]; SLC4A8 [PMID 120192, 234739, 1554744, 2169869, 3080418, 4994926 and 22 more].
CA3 catalyses a step that precedes the step catalysed by BST1; CD38 [PMID 8253715]; DNM1; DNM1L; DNM2; DNM3; ENPP1; ENPP3; ENTPD1 [PMID 8529670, 8955160]; ENTPD3; ENTPD8; GAPDH; GCH1 [PMID 120192, 234739, 1554744, 2169869, 2500984, 3080418 and 16 more]; GGCX [PMID 9845520, 12475254]; LCMT2; LSG1; MTG1; NOCT [PMID 31147539]; NTPCR [PMID 17291528]; PAICS [PMID 120192, 234739, 1554744, 2169869, 2183217, 2253271 and 17 more].
CA3 controls consumption of hydrogencarbonate [PMID 120192, 234739, 1554744, 2169869, 3080418, 4994926 and 18 more].
CA3 controls production of carbon dioxide [PMID 120192, 234739, 1554744, 2169869, 3080418, 4994926 and 18 more]; water [PMID 120192, 234739, 1554744, 2169869, 3080418, 4994926 and 18 more].